Organism: Escherichia coli K-12 MG1655
Source: RegulonDB 14.5
Location: 3398387-3401087, reverse strand
Promoter sequences: the transcription start is the capital letter

Genes in order:
1. mreB (b3251): dynamic cytoskeletal protein MreB
2. mreC (b3250): cell shape determining protein MreC
3. mreD (b3249): cell shape determining protein MreD

Transcription units:
- mreB, mreC, mreD, from promoter mreBp2, start -106 from mreB, sequence gatgcattaagcctttctggactcaggcagagatttgtaacaaaggaaacgaactgcactAattttcaccgtagcagatga. Confirmed evidence, PMID 17090951, 11287152, 1937035.
- mreB, mreC, mreD, from promoter mreBp3 (sigma70), start -269 from mreB, sequence atattcacaaagatactcggtttaacctgccgtttaatccgttttcacgtagaataatgcGcgctgcgtctcatgggagtg. Strong evidence, PMID 17090951, 11287152, 1937035.
- mreB, from promoter mreBp1 (sigma70), start -42 from mreB, sequence ttcaccgtagcagatgatttttgcgccttgtcgctgctgcgtgtggttggtaaagtaagcGgattttcttttccgccccag; repressed by BolA-phosphate; ends at a mapped terminator. Strong evidence, PMID 17090951, 31964733, 11287152.
- mreB, from promoter mreBp2, start -106 from mreB, sequence gatgcattaagcctttctggactcaggcagagatttgtaacaaaggaaacgaactgcactAattttcaccgtagcagatga; ends at a mapped terminator. Strong evidence, PMID 17090951, 31964733, 11287152.
- mreB, from promoter mreBp3 (sigma70), start -269 from mreB, sequence atattcacaaagatactcggtttaacctgccgtttaatccgttttcacgtagaataatgcGcgctgcgtctcatgggagtg; ends at a mapped terminator. Strong evidence, PMID 17090951, 31964733, 11287152.
- mreC, mreD, from promoter mreCp. Weak evidence.
- mreB, mreC, mreD, from promoter mreBp1 (sigma70), start -42 from mreB, sequence ttcaccgtagcagatgatttttgcgccttgtcgctgctgcgtgtggttggtaaagtaagcGgattttcttttccgccccag; repressed by BolA-phosphate. Confirmed evidence, PMID 17090951, 11287152, 1937035.

Operon: mreBCD
